Prolactin receptor family
Organism: Homo sapiens
Source: scConnect, family

Members (5):
1. CSF3R, EPOR, GHR, MPL, PRLR